A KEGG ortholog group

[Reactions catalysed]
NAD+ + H2O <=> AMP + Nicotinamide D-ribonucleotide (R00103)
ADP-ribose + H2O <=> AMP + D-Ribose 5-phosphate (R01054)
Deamino-NAD+ + H2O <=> AMP + Nicotinate D-ribonucleotide (R03004)

[Pathways]
Purine metabolism (map00230)
Nicotinate and nicotinamide metabolism (map00760)

[Functional classification]
Enzymes > 3. Hydrolases > 3.6  Acting on acid anhydrides > 3.6.1  In phosphorus-containing anhydrides > 3.6.1.13  ADP-ribose diphosphatase
Enzymes > 3. Hydrolases > 3.6  Acting on acid anhydrides > 3.6.1  In phosphorus-containing anhydrides > 3.6.1.22  NAD+ diphosphatase

The ortholog described above: ADP-ribose/NAD+ diphosphatase
KEGG ortholog K26956
Symbol: NUDT2_6_7_10
EC: 3.6.1.13, 3.6.1.22

[Genes in model organisms]
Arabidopsis thaliana (thale cress): NUDT6, NUDT7, NUDT10, NUDT2
Oryza sativa japonica (Japanese rice): 4341595

[Cross-references]
GO: 0047631 0000210

[References]
Ogawa T et al. Comprehensive analysis of cytosolic Nudix hydrolases in Arabidopsis thaliana. J Biol Chem 280:25277-83 (2005) doi:10.1074/jbc.M503536200
